Organism: Homo sapiens
Source: UniProt family, family

Members (4):
- DNMT1, DNMT3A, DNMT3B, TRDMT1

Category: Class I-like SAM-binding methyltransferase superfamily, C5-methyltransferase